The Outer Membrane Auxiliary (OMA) Protein Family (TC 1.B.18)
============================================================

Transporter Classification Database family. Class 1: Channels/Pores; subclass 1.B: β-Barrel Porins. Superfamily: Outer Membrane Pore-forming Protein I (OMPP-I) Superfamily.

These proteins are believed to function together with an MPA2 (TC #8.A.4) and ABC- (TC #3.A.1) or an MPA1 (TC #8.A.3) and PST- (TC #2.A.66.2) type exo- or capsular polysaccharide export complex. The OMA proteins are usually of 350-400 amino acyl residues in size although a few are reported to be substantially smaller or larger. They are found exclusively in Gram-negative bacteria, are predicted to consist largely of β-structure and presumably form β-barrel-type porins in the outer membranes of the Gram-negative bacterial envelope. These proteins are in the BexD/CtrA/VexA family of Swiss Prot. In some systems, polysaccharide copolymerases (PCP) and outer membrane polysaccharide exporter (OMA or OPX) proteins interact to form a trans-envelope scaffold for polymer export (Cuthbertson et al., 2009).

One member of the OMA family, WzaK30, has been shown to be required for export of the group 1 K30 capsular polysaccharide, colanic acid, in E. coli strain E69. Mutations in the encoding gene do not interfere with the synthesis or polymerization of the K30 repeat unit but prevent appearance of the polysaccharide on the cell surface. WzaK30 is a surface-exposed outer membrane lipoprotein which forms octomeric ring-like structures resembling the secretins (TC #1.B.22). Mature Wza, the best studied OMA member, is a 359-residue lipoprotein that forms SDS-stable octamers; it is synthesized as a precursor with a cleavable 20-residue amino-terminal signal sequence. Cys 21 is modified by a thioether-linked diacylglyceryl group, and its amino group is acylated. Such structures form the channels through which polysaccharides pass to reach the cell surface from the periplasm. The ring-like homo-octamers (a tetramer of dimers) have an outer diameter of ~9 nm and a central cavity of about 2 nm (Beis et al., 2004; Nesper et al., 2003). The native acylated N-terminus is critical for proper assembly. The Wza octamer forms a complex with Wzc, an inner membrane tyrosine autokinase (Nesper et al., 2003; Reid and Whitfield, 2005).

The 2.26 Å resolution structure of the 340 kDa octamer of Wza was reported by Dong et al. (2006). It reveals a transmembrane region that is a novel α-helical barrel. The bulk of the Wza structure is located in the periplasm and comprises three novel domains forming a large central cavity. Wza is open to the extracellular environment but closed to the periplasm. The route and mechanism for translocation of the capsular polysaccharide were proposed (Dong et al., 2006).

The structural/functional features of Wza have been reviewed and evaluated by Collins and Derrick (2007). This octamer with an 8-fold axis of rotational symmetry is unusual in forming an α-helical barrel structure as noted above. The helices within the barrel are amphipathic: hydrophobic on the outside, to permit interaction with outer membrane lipid, and hydrophilic on the inside. The implication for the function of this α-helical region is clear: the helical cone forms a 'nozzle' that crosses the outer membrane, through which the secreted polysaccharide chains pass to the outside of the cell. The internal diameter of the nozzle is just sufficient to accommodate the capsular polysaccharide in an extended conformation. Interestingly, a 3D electron microscopy structure of a unique complex between Wza and the Wzc inner membrane protein has shown that Wza does indeed change conformation, opening out substantially to form a larger aperture at its base when bound to Wzc (Collins et al., 2007).

Another member of the OMA family, KpsD, has been reported to distribute between the periplasm and the two membranes (Arrecubieta et al., 2001). Together with KpsE (MPA2; TC# 8.A.4), it was suggested to facilitate transport across the periplasm as well as the outer membrane. However, more recently, McNulty et al. (2006) reported that KdpD is an outer membrane protein involved in export of group 2 capsular polysaccharides (CPSs) across this membrane. Interestingly, KdpD, KdpE and the biosynthetic complex comprise a metabolon and are located at the cell poles (McNulty et al., 2006). RhsA is a component of this complex and is required for normal CPS export.